ORC6: innate immunity interactions
Curated in InnateDB. Organism: Homo sapiens.

APP interacts with ORC6 (physical association). protein array, PMID 21832049